Reaction: H2O2 + 2 4-Methoxyphenol <-> 2 H2O + 2 4-Methoxyphenoxy radical (SABIO-RK)

Armoracia rusticana: peroxidase (EC 1.11.1.7). Source: Differential substrate behaviour of phenol and aniline derivatives during oxidation by horseradish peroxidase: kinetic evidence for a two-step mechanism (PMID 15158733).
  - H2O2 + 4-Methoxyphenol => 4-Methoxyphenoxy radical + H2O; rate law Ping Pong Uni-Uni Bi-Bi; pH 7; concentration(unknown compound) 4e-10 to 1e-09 M, Km(H2O2) 0.0001069 ± 1.033e-05 M, kcat 1817 ± 92 s^-1, rate const. 1.12e+04 ± 4900 s^-1, rate const. 1.3e+08 ± 2e+07 M^-1 s^-1, Km(4-Methoxyphenol) 0.00047 ± 4e-05 M, rate const. 3.9e+06 ± 2.7e+05 M^-1 s^-1